Relations between molecules in a Homo sapiens pathway from PathBank.
These relations were computed from reaction records, so a cited paper may support only one of the underlying steps.

- ABAT catalyses a step that precedes the step catalysed by ALDH2, AOX1; ALDH6A1 [PMID 1527093, 6418146, 10947204, 11238307, 15304357].
- ACAA2 catalyses a step that precedes the step catalysed by ACAT1 [PMID 676035, 3709573, 4721607, 7649996, 7775433, 7923814 and 14 more]; ALDH6A1 [PMID 1527093, 4721607, 6418146, 7649996, 7775433, 7923814 and 11 more]; DBT [PMID 1429740, 2188967, 2914958, 4721607, 7649996, 7775433 and 15 more]; HMGCS2 [PMID 7649996, 7775433, 7893153, 7923814, 9469587, 9568246 and 10 more]; PCCA, PCCB [PMID 3460076, 8188292, 9469587, 9819701, 10407780].
- ACAD8 catalyses a step that precedes the step catalysed by ACADM, ACADS, ACADSB; ECHS1 [PMID 2565344, 3035565, 7558027, 7698750, 8276399, 8824301 and 8 more].
- ACADM catalyses a step that precedes the step catalysed by ACAD8, ACADSB [PMID 1047780, 2565344, 3035565, 7698750, 8276399, 8973539 and 10 more]; ACADS [PMID 1047780, 2565344, 3035565, 7698750, 8276399, 8973539 and 9 more]; ECHS1 [PMID 1047780, 2565344, 3035565, 3597357, 7558027, 7698750 and 19 more]; IVD [PMID 1047780, 8973539, 9214289, 9469587, 9819701, 10407780 and 1 more].
- ACADS catalyses a step that precedes the step catalysed by ACAD8, ACADSB [PMID 2565344, 3035565, 7698750, 8276399, 12359132, 12359260 and 1 more]; ACADM [PMID 2565344, 3035565, 7698750, 8276399, 12359132, 12359260 and 3 more]; ECHS1 [PMID 2565344, 3035565, 3597357, 7558027, 7698750, 8276399 and 9 more]; IVD.
- ACADSB catalyses a step that precedes the step catalysed by ACAD8 [PMID 1047780, 2565344, 3035565, 7698750, 8276399, 8973539 and 8 more]; ACADM [PMID 1047780, 1730577, 1912723, 2565344, 3035565, 7318031 and 14 more]; ACADS [PMID 1047780, 2565344, 3035565, 7698750, 8276399, 8973539 and 9 more]; ECHS1 [PMID 1047780, 1730577, 1912723, 1988037, 2112956, 2565344 and 21 more]; IVD [PMID 1047780, 8973539, 9214289, 9469587, 9819701, 10407780 and 1 more].
- ACAT1 catalyses a step that precedes the step catalysed by ACAA2 [PMID 676035, 3597357, 3709573, 4062874, 4721607, 7649996 and 17 more]; ALDH2; ALDH6A1 [PMID 676035, 1527093, 6418146, 10947204, 17371050, 20167786 and 1 more]; BCKDHA, DBT [PMID 676035, 1429740, 2188967, 2365818, 2914958, 3718468 and 8 more]; BCKDHB [PMID 676035, 1429740, 2188967, 2365818, 2699399, 2914958 and 10 more]; DLD [PMID 676035, 1429740, 1542694, 2188967, 2365818, 2914958 and 19 more]; HMGCS2 [PMID 676035, 3709573, 5725512, 7893153, 11479731, 17371050]; OXCT1 [PMID 10964512, 11756565].
- ALDH6A1 catalyses a step that precedes the step catalysed by ACADM [PMID 1527093, 2565344, 3035565, 7698750, 8276399, 10947204 and 3 more]; ACAT1 [PMID 676035, 1527093, 6418146, 10947204, 17371050]; HMGCS2 [PMID 1527093, 6418146, 7893153, 10947204]; MCCC1, MCCC2 [PMID 10947204, 11170888]; PCCA, PCCB [PMID 1527093, 3460076, 6765947, 8188292, 8434582, 10947204 and 2 more].
- AUH catalyses a step that precedes the step catalysed by HMGCL [PMID 3082934, 8027038, 11129331, 11738050, 12434311].
- BCAT1 catalyses a step that precedes the step catalysed by BCKDHA, BCKDHB [PMID 2365818, 6933702, 9621512].
- BCKDHA catalyses a step that precedes the step catalysed by BCKDHB [PMID 1429740, 2699399, 2914958, 9665099]; PCCA, PCCB [PMID 3718468, 8434582].
- BCKDHB catalyses a step that precedes the step catalysed by BCKDHA; PCCA, PCCB [PMID 3718468, 8434582].
- DBT catalyses a step that precedes the step catalysed by ACAD8 [PMID 1429740, 2365818, 2914958, 11013134]; ACADM [PMID 1429740, 2914958, 11013134]; ACADSB [PMID 1429740, 2914958, 9621512, 11013134]; ACADS, DLD; IVD [PMID 1429740, 2365818, 2914958, 7640268, 9214289]; PCCA, PCCB [PMID 3718468, 8434582].
- DLD catalyses a step that precedes the step catalysed by BCKDHA, HSD17B10; BCKDHB [PMID 1429740, 2699399, 2914958, 9665099, 15355973]; HMGCS2 [PMID 3174635, 7893153, 9045657, 11479731, 12372595, 16049940 and 1 more]; PCCA, PCCB [PMID 3718468, 8434582].
- ECHS1 catalyses a step that precedes the step catalysed by ABAT; ACADM [PMID 1047780, 2565344, 3035565, 7698750, 7923814, 8188708 and 15 more]; ALDH2 [PMID 12654921, 20195903, 20490924]; ALDH6A1 [PMID 1527093, 6418146, 8188708, 10947204, 11580916]; AOX1 [PMID 4452359, 6137188, 7567999, 7834997, 8962082, 11750882]; HIBCH [PMID 8824301, 13457352, 26251176]; HMGCS2 [PMID 7893153, 20195903, 20490924]; HSD17B10 [PMID 1121275, 4452359, 6137188, 7558027, 7567999, 7649996 and 26 more].
- HIBADH catalyses a step that precedes the step catalysed by ABAT [PMID 7527207, 16466957]; ALDH2, AOX1; ALDH6A1 [PMID 1527093, 7527207, 10947204, 13416257, 16466957].
- HIBCH catalyses a step that precedes the step catalysed by ACAA2 [PMID 13457352, 18371312]; ACAT1 [PMID 3709573, 5725512, 8824301, 13457352, 17371050]; ALDH2, ECHS1; ALDH6A1 [PMID 1527093, 8824301, 10947204, 13457352]; BCKDHA, BCKDHB, DBT [PMID 2188967, 2365818, 3718468, 7918575, 8824301, 9621512 and 4 more]; DLD [PMID 2188967, 2365818, 3174635, 3718468, 7918575, 8076640 and 12 more]; HIBADH [PMID 8824301, 13416257, 13457352, 16466957].
- HMGCL catalyses a step that precedes the step catalysed by ACAA2 [PMID 4721607, 7649996, 7775433, 7923814, 8241273, 8440722 and 10 more]; ACAT1 [PMID 676035, 8027038, 8440722, 11129331, 17371050, 20167786 and 1 more]; HMGCS2 [PMID 7893153, 8027038, 8440722, 11129331, 11479731]; OXCT1 [PMID 6016620, 8027038, 8440722, 8751852, 10964512, 11129331 and 1 more].
- HMGCS2 catalyses a step that precedes the step catalysed by ACAA2 [PMID 7649996, 7775433, 7893153, 7923814, 9469587, 9568246 and 10 more]; ACADSB, ALDH2; ACAT1 [PMID 676035, 3709573, 5725512, 7893153, 11479731, 17371050]; ALDH6A1 [PMID 1527093, 6418146, 7893153, 10947204, 11479731]; BCKDHA, DBT [PMID 1429740, 2188967, 2365818, 2914958, 3718468, 7893153 and 6 more]; BCKDHB [PMID 1429740, 2188967, 2365818, 2699399, 2914958, 3718468 and 8 more]; DLD [PMID 1429740, 1542694, 2188967, 2365818, 2914958, 3174635 and 17 more]; HMGCL [PMID 7893153, 8027038, 8440722, 11129331, 11479731].
- HSD17B10 catalyses a step that precedes the step catalysed by ACAA2 [PMID 7567999, 7649996, 7775433, 7846063, 7923814, 7946524 and 15 more]; ALDH2, DLD; HMGCS2 [PMID 7893153, 17143551, 17143552].
- IVD catalyses a step that precedes the step catalysed by ACADM, ACADS, ACADSB.
- MCEE catalyses a step that precedes the step catalysed by MMUT [PMID 1346616, 1670635, 1970180, 1977311, 2567699, 7909321 and 13 more].
- MMUT catalyses a step that precedes the step catalysed by OXCT1 [PMID 1346616, 2567699, 6016620, 8751852, 8990001, 10964512 and 7 more].
- OXCT1 catalyses a step that precedes the step catalysed by ACAA2 [PMID 18371312]; ACAT1 [PMID 3709573, 6016620, 8751852, 10964512, 11756565, 17371050]; HMGCS2 [PMID 6016620, 7893153, 8751852, 10964512, 11479731, 11756565].
- Each of PCCA, PCCB catalyses a step that precedes the step catalysed by MCEE [PMID 3460076, 6765947, 8188292, 8434582, 11481338, 13752080 and 2 more].
- Coenzyme A is consumed under control of ACAA2, ALDH6A1, DBT.
- acetoacetic acid is consumed under control of OXCT1 [PMID 8751852, 11756565].
- acetoacetyl-CoA is consumed under control of HMGCS2.
- acetyl-CoA is consumed under control of ACAT1, HMGCS2.
- water is consumed under control of ALDH2, ALDH6A1, HMGCS2.
- succinyl-CoA is consumed under control of OXCT1.
- (2S,3S)-3-hydroxy-2-methylbutanoyl-CoA is consumed under control of HSD17B10 [PMID 12696021, 15342248].
- (R)-methylmalonyl-CoA is consumed under control of MMUT [PMID 1670635, 1970180, 1977311, 2567699, 7909321, 8990001 and 10 more].
- (S)-methylmalonyl-CoA is consumed under control of MCEE [PMID 11481338, 13934211].
- (3S)-3-hydroxy-3-methylglutaryl-CoA is consumed under control of HMGCL [PMID 8440722, 11111079, 11129331].
- 2-methylacetoacetyl-CoA is consumed under control of ACAA2, HSD17B10.
- 2-methylbutanoyl-CoA is consumed under control of ACADM, ACADS, ACADSB.
- 2-methylcrotonoyl-CoA is consumed under control of ACADM, ECHS1.
- isobutyryl-CoA is consumed under control of ACAD8, ACADM, ACADS, ACADSB.
- 3-methylbut-2-enoyl-CoA is consumed under control of ACADM, MCCC1, MCCC2.
- isovaleryl-CoA is consumed under control of ACADM, IVD.
- trans-3-methylglutaconyl-CoA is consumed under control of AUH [PMID 3082934, 11738050, 12434311].
- propionyl-CoA is consumed under control of PCCA, PCCB [PMID 6765947, 13752080, 16023992].
- Each of L-leucine, L-valine, L-isoleucine is consumed under control of BCAT1 [PMID 6933702, 9165094].
- NAD(+) is consumed under control of ALDH2, ALDH6A1, DLD.
- Each of L-glutamic acid, (S)-3-aminoisobutyric acid is consumed under control of ABAT.
- Each of 3-methyl-2-oxobutanoic acid, lipoamide, 3-methyl-2-oxovaleric acid, 4-methyl-2-oxopentanoic acid, 2-methyl-1-hydroxypropylthiamine diphosphate, 3-Methyl-1-hydroxybutyl-ThPP, thiamine(1+) diphosphate is consumed under control of BCKDHA, BCKDHB.
- hydrogencarbonate is consumed under control of MCCC1, MCCC2 [PMID 7059658, 7356336, 11170888, 11181649, 11406611, 16023992]; PCCA, PCCB [PMID 3460076, 8188292, 8434582].
- Each of S(8)-(2-methylpropanoyl)dihydrolipoamide, S(8)-(3-methylbutanoyl)dihydrolipoamide, S(8)-(2-methylbutanoyl)dihydrolipoamide is consumed under control of DBT.
- dihydrolipoamide is consumed under control of DLD [PMID 15355973].
- methacrylyl-CoA is consumed under control of ACADM; ECHS1 [PMID 9073515, 26251176].
- (S)-methylmalonaldehydic acid is consumed under control of ABAT, ALDH2, ALDH6A1, AOX1.
- (S)-3-hydroxyisobutyryl-CoA is consumed under control of HIBCH [PMID 8824301].
- 3-hydroxyisovaleryl-CoA is consumed under control of ECHS1.
- 2-oxoglutaric acid is consumed under control of ABAT, BCAT1.
- (S)-3-hydroxyisobutyric acid is consumed under control of ECHS1, HIBADH.
- Coenzyme A is used to produce 2-methylbutanoyl-CoA, NADH, acetyl-CoA, dihydrolipoamide, hydrogencarbonate, isobutyryl-CoA, isovaleryl-CoA, propionyl-CoA.
- Each of acetoacetic acid, succinyl-CoA is used to produce acetoacetyl-CoA, succinic acid.
- acetoacetyl-CoA is used to produce (3S)-3-hydroxy-3-methylglutaryl-CoA, Coenzyme A.
- acetyl-CoA is used to produce (3S)-3-hydroxy-3-methylglutaryl-CoA, Coenzyme A, acetoacetyl-CoA.
- water is used to produce (3S)-3-hydroxy-3-methylglutaryl-CoA, Coenzyme A, NADH, methylmalonic acid, propionyl-CoA; hydrogencarbonate [PMID 7011879, 7574487, 7672338, 10677517, 10938543, 11101628 and 10 more].
- (2S,3S)-3-hydroxy-2-methylbutanoyl-CoA is used to produce 2-methylacetoacetyl-CoA [PMID 12696021, 15342248].
- (R)-methylmalonyl-CoA is used to produce succinyl-CoA.
- (S)-methylmalonyl-CoA is used to produce (R)-methylmalonyl-CoA [PMID 11481338, 13934211].
- (3S)-3-hydroxy-3-methylglutaryl-CoA is used to produce acetoacetic acid [PMID 8440722]; acetyl-CoA.
- 2-methylacetoacetyl-CoA is used to produce acetyl-CoA; (2S,3S)-3-hydroxy-2-methylbutanoyl-CoA [PMID 12696021, 15342248]; propionyl-CoA [PMID 17371050].
- 2-methylbutanoyl-CoA is used to produce 2-methylcrotonoyl-CoA.
- 2-methylcrotonoyl-CoA is used to produce (2S,3S)-3-hydroxy-2-methylbutanoyl-CoA, 2-methylbutanoyl-CoA.
- isobutyryl-CoA is used to produce methacrylyl-CoA.
- 3-methylbut-2-enoyl-CoA is used to produce isovaleryl-CoA, trans-3-methylglutaconyl-CoA.
- Each of isovaleryl-CoA, 3-hydroxyisovaleryl-CoA is used to produce 3-methylbut-2-enoyl-CoA.
- trans-3-methylglutaconyl-CoA is used to produce (3S)-3-hydroxy-3-methylglutaryl-CoA.
- propionyl-CoA is used to produce (S)-methylmalonyl-CoA [PMID 6765947, 13752080, 16023992].
- L-leucine is used to produce 4-methyl-2-oxopentanoic acid, L-glutamic acid.
- NAD(+) is used to produce NADH, hydrogencarbonate, hydron, lipoamide, methylmalonic acid, propionyl-CoA.
- L-glutamic acid is used to produce (S)-3-aminoisobutyric acid, 2-oxoglutaric acid.
- L-valine is used to produce 3-methyl-2-oxobutanoic acid, L-glutamic acid.
- Each of 3-methyl-2-oxobutanoic acid, 3-methyl-2-oxovaleric acid is used to produce 2-methyl-1-hydroxypropylthiamine diphosphate.
- L-isoleucine is used to produce 3-methyl-2-oxovaleric acid, L-glutamic acid.
- lipoamide is used to produce S(8)-(2-methylbutanoyl)dihydrolipoamide, S(8)-(2-methylpropanoyl)dihydrolipoamide, S(8)-(3-methylbutanoyl)dihydrolipoamide [PMID 11839747, 12387880, 15576032]; thiamine(1+) diphosphate.
- hydrogencarbonate is used to produce (S)-methylmalonyl-CoA; trans-3-methylglutaconyl-CoA [PMID 7356336, 11181649, 11406611, 16023992].
- S(8)-(2-methylpropanoyl)dihydrolipoamide is used to produce isobutyryl-CoA; dihydrolipoamide [PMID 1429740, 1943690, 2699399, 7963542, 9665099, 10966480].
- dihydrolipoamide is used to produce NADH, hydron; lipoamide [PMID 15355973].
- S(8)-(3-methylbutanoyl)dihydrolipoamide is used to produce isovaleryl-CoA; dihydrolipoamide [PMID 1943690].
- methacrylyl-CoA is used to produce isobutyryl-CoA; (S)-3-hydroxyisobutyryl-CoA [PMID 9073515, 26251176].
- (S)-methylmalonaldehydic acid is used to produce (S)-3-aminoisobutyric acid, 2-oxoglutaric acid, NADH, hydrogen peroxide, hydrogencarbonate, methylmalonic acid, propionyl-CoA.
- (S)-3-hydroxyisobutyryl-CoA is used to produce (S)-3-hydroxyisobutyric acid, Coenzyme A.
- S(8)-(2-methylbutanoyl)dihydrolipoamide is used to produce 2-methylbutanoyl-CoA; dihydrolipoamide [PMID 1943690].
- methylmalonic acid is used to produce (R)-methylmalonyl-CoA.
- 2-oxoglutaric acid is used to produce (S)-methylmalonaldehydic acid, 3-methyl-2-oxobutanoic acid, 3-methyl-2-oxovaleric acid, 4-methyl-2-oxopentanoic acid, L-glutamic acid.
- (S)-3-aminoisobutyric acid is used to produce (S)-methylmalonaldehydic acid, L-glutamic acid.
- (S)-3-hydroxyisobutyric acid is used to produce (S)-methylmalonaldehydic acid.
- 4-methyl-2-oxopentanoic acid is used to produce 3-Methyl-1-hydroxybutyl-ThPP.
- 2-methyl-1-hydroxypropylthiamine diphosphate is used to produce S(8)-(2-methylbutanoyl)dihydrolipoamide, S(8)-(2-methylpropanoyl)dihydrolipoamide, thiamine(1+) diphosphate.
- 3-Methyl-1-hydroxybutyl-ThPP is used to produce S(8)-(3-methylbutanoyl)dihydrolipoamide, thiamine(1+) diphosphate.
- thiamine(1+) diphosphate is used to produce 2-methyl-1-hydroxypropylthiamine diphosphate, 3-Methyl-1-hydroxybutyl-ThPP.
- ABAT controls production of (S)-3-aminoisobutyric acid, (S)-methylmalonaldehydic acid, 2-oxoglutaric acid, L-glutamic acid.
- ACAA2 controls production of acetyl-CoA, propionyl-CoA.
- ACAD8 controls production of methacrylyl-CoA [PMID 9889013, 11013134, 12359132, 14752098].
- ACADM controls production of 2-methylbutanoyl-CoA, 2-methylcrotonoyl-CoA, 3-methylbut-2-enoyl-CoA, isobutyryl-CoA, isovaleryl-CoA; methacrylyl-CoA [PMID 11013134].
- ACADS controls production of 2-methylcrotonoyl-CoA, methacrylyl-CoA.
- ACADSB controls production of 2-methylcrotonoyl-CoA [PMID 10832746, 11013134]; methacrylyl-CoA.
- ACAT1 controls production of Coenzyme A, acetoacetyl-CoA.
- ALDH2 controls production of NADH, methylmalonic acid.
- ALDH6A1 controls production of propionyl-CoA [PMID 1527093, 10947204]; NADH; hydrogencarbonate [PMID 10947204].
- AOX1 controls production of hydrogen peroxide [PMID 43154, 6380540, 11050152, 11306106, 14709625, 22279051]; methylmalonic acid.
- AUH controls production of (3S)-3-hydroxy-3-methylglutaryl-CoA [PMID 3082934, 12434311].
- BCAT1 controls production of 3-methyl-2-oxovaleric acid, 4-methyl-2-oxopentanoic acid, L-glutamic acid; 3-methyl-2-oxobutanoic acid [PMID 16141215].
- BCKDHA controls production of 2-methyl-1-hydroxypropylthiamine diphosphate, 3-Methyl-1-hydroxybutyl-ThPP, S(8)-(2-methylbutanoyl)dihydrolipoamide, S(8)-(2-methylpropanoyl)dihydrolipoamide, S(8)-(3-methylbutanoyl)dihydrolipoamide, thiamine(1+) diphosphate.
- BCKDHB controls production of S(8)-(2-methylpropanoyl)dihydrolipoamide [PMID 2699399, 9665099]; 2-methyl-1-hydroxypropylthiamine diphosphate, 3-Methyl-1-hydroxybutyl-ThPP, S(8)-(2-methylbutanoyl)dihydrolipoamide, S(8)-(3-methylbutanoyl)dihydrolipoamide, thiamine(1+) diphosphate.
- DBT controls production of 2-methylbutanoyl-CoA, dihydrolipoamide, isobutyryl-CoA, isovaleryl-CoA.
- DLD controls production of NADH, hydron; lipoamide [PMID 15355973].
- ECHS1 controls production of (2S,3S)-3-hydroxy-2-methylbutanoyl-CoA, (S)-methylmalonaldehydic acid, 3-methylbut-2-enoyl-CoA; (S)-3-hydroxyisobutyryl-CoA [PMID 9073515, 26251176].
- HIBADH controls production of (S)-methylmalonaldehydic acid.
- HIBCH controls production of (S)-3-hydroxyisobutyric acid, Coenzyme A.
- HMGCL controls production of acetoacetic acid [PMID 8440722]; acetyl-CoA.
- HMGCS2 controls production of Coenzyme A; (3S)-3-hydroxy-3-methylglutaryl-CoA [PMID 1358203, 7893153, 11479731].
- HSD17B10 controls production of (2S,3S)-3-hydroxy-2-methylbutanoyl-CoA; 2-methylacetoacetyl-CoA [PMID 12696021, 15342248].
- IVD controls production of 3-methylbut-2-enoyl-CoA.
- Each of MCCC1, MCCC2 controls production of trans-3-methylglutaconyl-CoA [PMID 7356336, 11170888, 11181649, 11406611, 16023992].
- MCEE controls production of (R)-methylmalonyl-CoA [PMID 11481338, 13934211].
- MMUT controls production of succinyl-CoA.
- OXCT1 controls production of acetoacetyl-CoA, succinic acid.
- Each of PCCA, PCCB controls production of (S)-methylmalonyl-CoA [PMID 6765947, 13752080, 16023992].
- Coenzyme A reacts with (S)-methylmalonaldehydic acid, 2-methylacetoacetyl-CoA, NAD(+), S(8)-(2-methylbutanoyl)dihydrolipoamide, S(8)-(2-methylpropanoyl)dihydrolipoamide, S(8)-(3-methylbutanoyl)dihydrolipoamide, water.
- acetoacetic acid reacts with succinyl-CoA.
- acetoacetyl-CoA reacts with acetyl-CoA, water.
- acetyl-CoA reacts with water.
- water reacts with (S)-methylmalonaldehydic acid, NAD(+).
- Each of 3-methylbut-2-enoyl-CoA, propionyl-CoA reacts with hydrogencarbonate.
- Each of L-leucine, L-valine, L-isoleucine reacts with 2-oxoglutaric acid.
- NAD(+) reacts with (S)-methylmalonaldehydic acid, dihydrolipoamide.
- L-glutamic acid reacts with (S)-methylmalonaldehydic acid.
- Each of 3-methyl-2-oxobutanoic acid, 3-methyl-2-oxovaleric acid, 4-methyl-2-oxopentanoic acid reacts with thiamine(1+) diphosphate.
- lipoamide reacts with 2-methyl-1-hydroxypropylthiamine diphosphate, 3-Methyl-1-hydroxybutyl-ThPP.
- 2-oxoglutaric acid reacts with (S)-3-aminoisobutyric acid.
- 2-methyl-1-hydroxypropylthiamine diphosphate reacts with 3-Methyl-1-hydroxybutyl-ThPP.
- Found in complexes with one another: BCKDHA, BCKDHB [PMID 3593587, 10745006, 14681455, 17329260].

Genes (30): ABAT, ACAA2, ACAD8, ACADM, ACADS, ACADSB, ACAT1, ALDH2, ALDH6A1, AOX1, AUH, BCAT1, BCKDHA, BCKDHB, DBT, DLD, ECHS1, HIBADH, HIBCH, HMGCL, HMGCS2, HSD17B10, IVD, MCCC1, MCCC2, MCEE, MMUT, OXCT1, PCCA, PCCB
Small molecules (47): (2S,3S)-3-hydroxy-2-methylbutanoyl-CoA; (3S)-3-hydroxy-3-methylglutaryl-CoA; (R)-methylmalonyl-CoA; (S)-3-aminoisobutyric acid; (S)-3-hydroxyisobutyric acid; (S)-3-hydroxyisobutyryl-CoA; (S)-methylmalonaldehydic acid; (S)-methylmalonyl-CoA; 2-methyl-1-hydroxypropylthiamine diphosphate; 2-methylacetoacetyl-CoA; 2-methylbutanoyl-CoA; 2-methylcrotonoyl-CoA; 2-oxoglutaric acid; 3-Methyl-1-hydroxybutyl-ThPP; 3-hydroxyisovaleryl-CoA; 3-methyl-2-oxobutanoic acid; 3-methyl-2-oxovaleric acid; 3-methylbut-2-enoyl-CoA; 4-methyl-2-oxopentanoic acid; Coenzyme A; L-glutamic acid; L-isoleucine; L-leucine; L-valine; NAD(+); NADH; S(8)-(2-methylbutanoyl)dihydrolipoamide; S(8)-(2-methylpropanoyl)dihydrolipoamide; S(8)-(3-methylbutanoyl)dihydrolipoamide; acetoacetic acid; acetoacetyl-CoA; acetyl-CoA; dihydrolipoamide; hydrogen peroxide; hydrogencarbonate; hydron; isobutyryl-CoA; isovaleryl-CoA; lipoamide; methacrylyl-CoA; methylmalonic acid; propionyl-CoA; succinic acid; succinyl-CoA; thiamine(1+) diphosphate; trans-3-methylglutaconyl-CoA; water

Pathway: Methylmalonic Aciduria